MNXR160393: Transport of 1-Myristoylglycerophosphocholine

Reaction: H(+) [side 1] + ADP [side 1] + 1-tetradecanoyl-sn-glycero-3-phosphocholine [side 2] + phosphate [side 1] = ATP [side 1] + 1-tetradecanoyl-sn-glycero-3-phosphocholine [side 1] + H2O [side 1]
Mass and charge balanced. Transport between compartments.
Compounds:
- H(+) (MNXM1; mnx:PROTON), H, charge 1, SMILES [H+]
- ADP (MNXM40333; chebi:456216), C10H12N5O10P2, charge -3, SMILES NC1=NC=NC2=C1N=CN2[C@@H]1O[C@H](COP(=O)([O-])OP(=O)([O-])[O-])[C@@H](O)[C@H]1O
- 1-tetradecanoyl-sn-glycero-3-phosphocholine (MNXM60741; chebi:64489), C22H46NO7P, charge 0, SMILES CCCCCCCCCCCCCC(=O)OC[C@@H](O)COP(=O)([O-])OCC[N+](C)(C)C
- phosphate (MNXM9; chebi:43474), HO4P, charge -2, SMILES [H]OP(=O)([O-])[O-]
- ATP (MNXM3; chebi:30616), C10H12N5O13P3, charge -4, SMILES NC1=NC=NC2=C1N=CN2[C@@H]1O[C@H](COP(=O)([O-])OP(=O)([O-])OP(=O)([O-])[O-])[C@@H](O)[C@H]1O
- H2O (WATER; mnx:WATER), H2O, charge 0, SMILES [H]O[H]

The same reaction in each source database:
- BiGG PCHOLMYR_HsABCt (Transport of 1-Myristoylglycerophosphocholine): ADP C10H12N5O10P2 [cytosol] + H+ [cytosol] + Phosphate [cytosol] + 1-Myristoylglycerophosphocholine [extracellular] = ATP C10H12N5O13P3 [cytosol] + H2O H2O [cytosol] + 1-Myristoylglycerophosphocholine [cytosol]
- VMH PCHOLMYR_HsABCt: Water [cytosol] + ATP [cytosol] + 1-Myristoylglycerophosphocholine [cytosol] => h [cytosol] + ADP [cytosol] + hydrogenphosphate [cytosol] + 1-Myristoylglycerophosphocholine [extracellular]
